Ortholog: solute carrier family 26 (sulfate anion transporter), member 2
KEGG ortholog K14701
Symbol: SLC26A2, DTD

[Pathways]
* Chemical carcinogenesis - reactive oxygen species (map05208)

[Diseases]
* Multiple epiphyseal dysplasia (H00476)
* Atelosteogenesis type II (H00515)
* Diastrophic dysplasia (H02063)
* Achondrogenesis type IB (H02065)

[Functional classification]
* KEGG Orthology (KO) > Brite Hierarchies > Protein families: signaling and cellular processes > Transporters
* Transporters > Solute carrier family (SLC) > SLC26: Multifunctional anion exchanger

[Genes in model organisms]
* Homo sapiens (human): SLC26A2
* Mus musculus (house mouse): Slc26a2
* Rattus norvegicus (rat): Slc26a2
* Danio rerio (zebrafish): slc26a2

[Cross-references]
* GO: 0008271
* TC: 2.A.53.2.1

[References]
* Mount DB and Romero MF. The SLC26 gene family of multifunctional anion exchangers. Pflugers Arch 447:710-21 (2004) doi:10.1007/s00424-003-1090-3
* Hastbacka J et al. The diastrophic dysplasia gene encodes a novel sulfate transporter: positional cloning by fine-structure linkage disequilibrium mapping. Cell 78:1073-87 (1994) PMID:7923357
